Trim10 (MGI:MGI:1338757)
Organism: Mus musculus
Type: Gene Ontology causal activity model

Annotated activities:
- Trim10 acts causally upstream of or within erythrocyte differentiation [direct assay: PMID 10207104]
- Trim10 has protein binding; input Trim10 [physical interaction: PMID 11331580]
Other statements:
- Trim10 (located in cytoplasm) [direct assay: PMID 11331580]